MNXR118742: deoxynucleotide 3'-phosphatase

Reaction: 2'-deoxycytidine (MNXM704) + phosphate (MNXM9) = 2'-deoxycytidine 3'-monophosphate (MNXM729141) + H2O (WATER)
Mass and charge balanced.
Compounds:
- 2'-deoxycytidine (MNXM704; chebi:15698), C9H13N3O4, charge 0, SMILES NC1=NC(=O)N([C@H]2C[C@H](O)[C@@H](CO)O2)C=C1
- phosphate (MNXM9; chebi:43474), HO4P, charge -2, SMILES [H]OP(=O)([O-])[O-]
- 2'-deoxycytidine 3'-monophosphate (MNXM729141; metacycM:CPD-15392), C9H12N3O7P, charge -2, SMILES NC1=NC(=O)N([C@H]2C[C@H](OP(=O)([O-])[O-])[C@@H](CO)O2)C=C1
- H2O (WATER; mnx:WATER), H2O, charge 0, SMILES [H]O[H]
EC numbers: 3.1.3.34 (deoxynucleotide 3'-phosphatase)

The same reaction in each source database:
- MetaCyc RXN-14522: 2'-deoxycytidine 3'-monophosphate + H2O => phosphate + 2'-deoxycytidine
- ModelSEED rxn47315: H2O + 2'-deoxycytidine 3'-monophosphate = Phosphate + Deoxycytidine
